Organism: Saccharomyces cerevisiae S288C
Source: CYC2008 curated catalogue

Subunits:
1. HAT1
2. HAT2
3. HIF1

Method: Two-hybrid
References: PMID 14761951

Complex: HAT-B complex